PPAR signalling pathway
A novel dysregulated pathway-identification analysis based on global influence of within-pathway effects and crosstalk between pathways. Junwei Han, et al. J R Soc Interface. 2015 Jan 6;12(102):20140937. PMC4277084, F3

PPAR signalling pathway. Genes with global dysregulation scores (GDSs) are annotated. The GDSs ranged from 0 to 1, and nodes with higher GDS are indicated by darker colour. (Online version in colour.)

Automatic matches of the figure's words to Homo sapiens gene names (unchecked): HMGCS2, PLTP, LPL, MMP1, UCP1, ILK, UBC, AQP7
